MIBiG BGC0001759: rifamorpholine A, rifamorpholine B, rifamorpholine C, rifamorpholine D and 1 more

Organism: Amycolatopsis sp. (NCBI taxon 37632)
Biosynthetic class: PKS
Locus: MF773686.1
Annotation: completeness unknown, quality questionable.

Compounds
- rifamorpholine A: C37H45NO13, 711.2891 Da; SMILES C[C@@H]1[C@H](/C=C/O[C@@]2(C(=O)C3=C(O2)C(=C(C4=C3C(=C(C5=C4O[C@@](/C=C\C=C(\[C@H]([C@H]([C@H]([C@H]([C@@H]1OC(=O)C)C)O)C)O)/C)(C(=O)N5)C)O)O)O)C)C)OC; database ids pubchem:132507841
- rifamorpholine B: C35H43NO12, 669.2785 Da; SMILES C[C@@H]1[C@H](/C=C/O[C@@]2(C(=O)C3=C(O2)C(=C(C4=C5C(=CC(=C43)O)NC(=O)[C@@](O5)(CC(=O)[C@@H]6C[C@@H]6[C@@H]([C@H]([C@H]([C@H]([C@@H]1O)C)O)C)O)C)O)C)C)OC; database ids pubchem:132507842
- rifamorpholine C: C37H45NO13, 711.2891 Da; SMILES C[C@@H]1[C@H](/C=C/O[C@@]2(C(=O)C3=C(O2)C(=C(C4=C5C(=CC(=C43)O)NC(=O)[C@@](O5)(CC(=O)[C@@H]6C[C@@H]6[C@@H]([C@H]([C@H]([C@H]([C@@H]1OC(=O)C)C)O)C)O)C)O)C)C)OC; database ids pubchem:132507843
- rifamorpholine D: C35H43NO13, 685.2734 Da; SMILES C[C@@H]1[C@H](/C=C/O[C@@]2(C(=O)C3=C(O2)C(=C(C4=C3C(=C(C5=C4O[C@@](CC(=O)[C@@H]6C[C@@H]6[C@@H]([C@H]([C@H]([C@H]([C@@H]1O)C)O)C)O)(C(=O)N5)C)O)O)O)C)C)OC; database ids pubchem:132507844
- rifamorpholine E: C37H45NO14, 727.2840 Da; SMILES C[C@@H]1[C@H](/C=C/O[C@@]2(C(=O)C3=C(O2)C(=C(C4=C3C(=C(C5=C4O[C@@](CC(=O)[C@@H]6C[C@@H]6[C@@H]([C@H]([C@H]([C@H]([C@@H]1OC(=O)C)C)O)C)O)(C(=O)N5)C)O)O)O)C)C)OC; database ids pubchem:132507845

Genes, in cluster order
- AWH12628.1: RmpC
- AWH12629.1: RmpB
- AWH12630.1: Rmp36. predicted role: regulatory
- AWH12631.1: RmpJ
- AWH12632.1: Rmp16. predicted role: biosynthetic, additional; domains p450
- AWH12633.1: RmpB. predicted role: biosynthetic, additional
- AWH12634.1: Rmp15A. predicted role: biosynthetic, additional; domains TPP_enzyme_C
- AWH12635.1: Rmp14. predicted role: biosynthetic, additional; domain order oMT
- AWH12636.1: Rmp13. predicted role: biosynthetic, additional; domains p450
- AWH12637.1: RmpR. predicted role: biosynthetic, additional; domain order Thioesterase
- AWH12638.1: Rmp20
- AWH12639.1: Rmp19. predicted role: biosynthetic, additional
- AWH12640.1: Rmp18
- AWH12641.1: Rmp17. predicted role: other
- AWH12642.1: Rmp11. predicted role: biosynthetic, additional
- AWH12643.1: Rmp10. predicted role: biosynthetic, additional
- AWH12644.1: Rmp9. predicted role: biosynthetic, additional; domain order Aminotran_3
- AWH12645.1: Rmp8. predicted role: biosynthetic, additional; domains dTDP_sugar_isom
- AWH12646.1: Rmp7. predicted role: biosynthetic, additional; domains MGT
- AWH12647.1: Rmp6. predicted role: biosynthetic, additional; domains DegT_DnrJ_EryC1, Aminotran_1_2
- AWH12648.1: Rmp5. predicted role: biosynthetic, additional; domains p450
- AWH12649.1: Rmp4. predicted role: biosynthetic, additional; domains p450
- AWH12650.1: Rmp3
- AWH12651.1: RmpQ. predicted role: regulatory
- AWH12652.1: RmpP. predicted role: transport
- AWH12653.1: Rmp2. predicted role: biosynthetic, additional
- AWH12654.1: RmpO. predicted role: biosynthetic, additional; domains PIG-L
- AWH12655.1: RmpN. predicted role: other
- AWH12656.1: RmpM. predicted role: biosynthetic, additional
- AWH12657.1: RmpL. predicted role: biosynthetic, additional
- AWH12658.1: RmpK. predicted role: biosynthetic, additional; domain order Aminotran_1_2
- AWH12659.1: RmpI
- AWH12660.1: RmpH
- AWH12661.1: RmpG. predicted role: biosynthetic, additional; domains DHQ_synthase
- AWH12662.1: Rmp1
- AWH12663.1: RmpF
- AWH12664.1: RmpE2. predicted role: biosynthetic; domain order PKS_KR - PKS_PP - PKS_KS(Modular-KS) - PKS_AT - PKS_DH - PKS_KR - PKS_PP
- AWH12665.1: RmpE1. predicted role: biosynthetic; domain order PKS_Docking_Nterm - PKS_KS(Modular-KS) - PKS_AT - PKS_DH
- AWH12666.1: RmpD2. predicted role: biosynthetic, additional; domain order PKS_AT - PKS_DH - PKS_KR - ACP - PKS_Docking_Cterm
- AWH12667.1: RmpD1. predicted role: biosynthetic, additional; domain order PKS_Docking_Nterm - PKS_KS(Modular-KS)
- AWH12668.1: RmpC. predicted role: biosynthetic; domain order PKS_KS(Modular-KS) - PKS_AT - PKS_DH - PKS_KR - ACP - PKS_Docking_Cterm
- AWH12669.1: RmpB. predicted role: biosynthetic; domain order PKS_KS(Modular-KS) - PKS_AT - PKS_DH - PKS_KR - PKS_PP - PKS_KS(Modular-KS) - PKS_AT - PKS_DH - PKS_KR - ACP - PKS_KS(Modular-KS) - PKS_AT - PKS_DH - PKS_KR - PKS_PP
- AWH12670.1: RmpA2. predicted role: biosynthetic; domain order PKS_KS(Modular-KS) - PKS_AT - PKS_KR - PKS_PP - PKS_Docking_Cterm
- AWH12671.1: RmpA1. predicted role: biosynthetic; domain order CAL_domain - ACP - PKS_KS(Modular-KS) - PKS_AT - PKS_DH - PKS_KR - ACP - PKS_KS(Modular-KS) - PKS_AT
- AWH12672.1: Rmp0. predicted role: biosynthetic, additional; domains p450
- AWH12673.1: Rmp35
- AWH12674.1: RmpT
- AWH12675.1: RmpS. predicted role: biosynthetic, additional
- AWH12676.1: Rmp31
- AWH12677.1: Rmp30
- AWH12678.1: Rmp29
- AWH12679.1: Rmp28
- AWH12680.1: Rmp27
- AWH12681.1: Rmp26
- AWH12682.1: Rmp25
- AWH12683.1: Rmp24
- AWH12684.1: Rmp23
- AWH12685.1: Rmp22
- AWH12686.1: Rmp21. predicted role: transport
- AWH12687.1: Rp1I
- AWH12688.1: Rp1J
- AWH12689.1: R1
- AWH12690.1: R2. predicted role: biosynthetic, additional; domains PF00561, Abhydrolase_6

References: PMID 28422262